(+/-)-6-Acetonyldihydrochelerythrine
KEGG compound C12200
Also called: 6-Acetonyl-5,6-dihydrochelerythrine

Properties
- Formula: C24H23NO5
- Exact mass: 405.1576
- Mol weight: 405.4431

Cross-references
- PubChem: 14346
- ChEBI: 31021
- NIKKAJI: J2.781.439E
